KLF12 (Homo sapiens): relations recorded in Comparative Toxicogenomics Database
Gene-to-gene relations here were derived automatically, often by joining two papers through a shared chemical. They need not mean that one gene acts on the other.

KLF12 has its expression controlled by NOG [PMID 27188386].
KLF12 has its state changed by AQP7 [PMID 11972053, 32406909]; AQP9 [PMID 11972053, 19341753, 32406909]; AS3MT [PMID 28537708, 32406909]; CTSL [PMID 23968587, 32406909]; GSTO1 [PMID 16930657, 32406909]; PNP [PMID 12928150, 19248796, 32406909]; SLCO1B1 [PMID 16479312, 32406909].
KLF12 is affected by 17beta-estradiol [PMID 21795739, 31614463]; Aroclor 1254 [PMID 16934159]; Arsenic [PMID 25304211]; Delta(9)-tetrahydrocannabinol [PMID 29691375]; Enterolactone [PMID 19167446]; FR900359 [PMID 37730182]; Mercury [PMID 19937285]; N(alpha)-methyl-L-tryptophan [PMID 31054353]; O-methyleugenol [PMID 32234424]; S-(1,2-dichlorovinyl)-L-cysteine [PMID 35811015]; Selenium [PMID 17293063]; Vincristine [PMID 23649840]; Zinc deficiency [PMID 16979875]; aflatoxin B1 [PMID 27153756]; all-trans-retinoic acid [PMID 23724009]; amphotericin B [PMID 28534445]; aristolochic acid A [PMID 33212167]; arsenite(3-) [PMID 23974009, 32406909]; beauvericin [PMID 32407736]; benzo[a]pyrene [PMID 19770486, 22316170, 27901495, 32234424]; butanal [PMID 26079696]; cisplatin [PMID 27392435]; coumestrol [PMID 19167446]; cyclosporin A [PMID 19770486, 20106945]; dorsomorphin [PMID 27188386].
KLF12 is affected by doxorubicin [PMID 29803840]; enniatin [PMID 32407736]; entinostat [PMID 27188386]; ethyl methanesulfonate [PMID 23649840]; formaldehyde [PMID 23649840]; geldanamycin [PMID 26705709]; lipopolysaccharide [PMID 35811015]; melphalan [PMID 22363485]; methyl methanesulfonate [PMID 23649840]; methylmercury chloride [PMID 23179753]; phorbol 13-acetate 12-myristate [PMID 16979875]; rigosertib [PMID 22351695]; rofecoxib [PMID 17070997]; silicon dioxide [PMID 25895662]; sodium arsenite [PMID 34032870]; temozolomide [PMID 31758290]; thimerosal [PMID 27188386]; valproic acid [PMID 23179753, 24383497, 24935251, 25192806, 25979313, 26272509 and 3 more]; versicolorin A [PMID 32106047]; vorinostat [PMID 27188386].
KLF12 is in a complex with G3BP1.